# Arg-OEt
KEGG compound C01404

## Properties
* Formula: C8H18N4O2
* Exact mass: 202.143
* Mol weight: 202.2541

## Cross-references
* PubChem: 4593
* ChEBI: 2818
* NIKKAJI: J313.918B
